Curated chemical-gene interactions, Comparative Toxicogenomics Database
Organism: Homo sapiens

The compound results in decreased activity of protein:
- ABCC1 (PMID 16021489)

Compound: curcumin III (MeSH C475935)
